CellML model, repository biosimulations/biosimulations-physiome: The Follicular Automaton Model for Hair Cycles

Publication: PMID 11846603

This is an import for the model "halloy_2002_1.1.cellml". It is used to define a reoccuring structure within the model and may be used for multiple equations in the model. This file is known to run only in OpenCell in conjunction with the base file.

Component interface
  values: Y = Y_init fraction
  d(Y)/dtime = 1 / mu_Z * Z - 1 / mu_Y * Y + epsilon * M